Atypical antipsychotics, more than just an antipsychotic
Atypical antipsychotics, more than just an antipsychotic. Hiram Tendilla-Beltrán, et al. Neural Regen Res. 2020 Aug;15(8):1477-1478. PMC7059566, F1

Atypical antipsychotic (AAP) mechanisms (shown in green) on the prefrontal cortex alterations of neonatal ventral hippocampus lesioned animals (red arrowheads).The canonical mechanisms of atypical antipsychotics include the antagonism of D2 and 5-HT2A receptors. Moreover, other mechanisms are implied in the effectiveness of these substances, such as antioxidant and neurotrophic effects, including the restoration of the Nrf2 pathway that promotes the synthesis of antioxidant enzymes, which attenuates oxidative/nitrosative stress (O/NS). Nitric oxide (NO) is necessary for dendritic spine maturation, but leads to O/NS at excessive levels. Microglia is the main NO source in the inflammatory response and also eliminates synapses via the complement system, the effect of APPs on this system is still unknown. There are neurotrophic effects of AAPs throughout the BDNF/TrkB pathway which improve NMDA function. Altogether, these mechanisms improve the prefrontal cortex function in rats with NHVL. 5-HT2A: 5-Hydroxytryptamine receptor 2A; BDNF/TrkB: brain-derived neurotrophic factor/tropomyosin receptor kinase B; iNOS: inducible nitric oxide synthase; NMDA: N-methyl D-aspartate glutamate receptor; nNOS: neural nitric oxide synthase; Nrf2: nuclear factor (erythroid-derived 2)-like 2; PSD-95: postsynaptic density protein 95.

Candidate Homo sapiens genes, from OCR of the figure and alias matching: NPEPPS, GABPA, NFE2L2, NOS1, DLG4, NOS2, ISYNA1
